2,3-Dimethylmalate (cpd01705) in ModelSEED biochemistry

formula C6H8O5, charge -2, mass 160.0; SMILES C[C@H](C(=O)[O-])C(C)(O)C(=O)[O-]; InChIKey WTIIULQJLZEHGZ-CVYQJGLWSA-L

Synonyms: (2R,3S)-dimethylmalate; (2R,3S)-2,3-Dimethylmalate; (2R,3S)-2,3-dimethylmalate; (2R,3S)-2-hydroxy-2,3-dimethylbutanedioate; (2R,3S)-2-hydroxy-2,3-dimethylsuccinate

KEGG C03652; MetaCyc CPD-61; ChEBI 57422

Consumed in:
- 2,3-Dimethylmalate <=> Pyruvate + Propionate (rxn00987, EC 4.1.3.32)
- 2,3-Dimethylmalate <=> H2O + Dimethylmaleic acid (rxn02202, EC 4.2.1.85)